Organism: Xenopus laevis (African clawed frog)

Member: Dehydrogenase/reductase SDR family member 6, gene bdh2, UniProt Q3KPT7, EC 1.1.1.-, 1.1.1.30, 1.1.1.104
  cis-4-hydroxy-L-proline + NAD(+) = 4-oxo-L-proline + NADH + H(+) [RHEA:13601]
  (R)-3-hydroxybutanoate + NAD(+) = acetoacetate + NADH + H(+) [RHEA:20521]
  Location: Cytoplasm
  Evidence for the pathway: by similarity

Pathway: Amino-acid metabolism in Xenopus laevis (African clawed frog).
